Wilms tumor protein 1
KEGG ortholog K09234
Symbol: WT1

Pathways:
* map04900 (map04900)
* Transcriptional misregulation in cancer (map05202)

Diseases:
* 46,XY gonadal dysgenesis (H00607)
* Nephrotic syndrome (H01657)
* Desmoplastic small round cell tumor (H01985)
* Nephroblastoma (H02301)

Functional classification:
* KEGG Orthology (KO) > Brite Hierarchies > Protein families: genetic information processing > Transcription factors
* Transcription factors > Eukaryotic type > Zinc finger > Cys2His2 SP/KLF family and related proteins

Genes in model organisms:
* Homo sapiens (human): WT1
* Mus musculus (house mouse): Wt1
* Rattus norvegicus (rat): Wt1
* Danio rerio (zebrafish): wt1a, wt1b

References:
* Weiss TC and Romaniuk PJ. Contribution of individual amino acids to the RNA binding activity of the Wilms' tumor suppressor protein WT1. Biochemistry 48:148-55 (2009) doi:10.1021/bi801586a
* Rivera MN et al. The tumor suppressor WTX shuttles to the nucleus and modulates WT1 activity. Proc Natl Acad Sci U S A 106:8338-43 (2009) doi:10.1073/pnas.0811349106
